KIF11: innate immunity interactions
Curated in InnateDB. Organism: Homo sapiens.

KAT2B interacts with KIF11 (physical association). anti bait coimmunoprecipitation, epithelial cell, embryonic kidney cell line, PMID 17707232; affinity chromatography technology, PMID 17707232
MYSM1 interacts with KIF11 (physical association). pull down, epithelial cell, embryonic kidney cell line, PMID 17707232; anti tag coimmunoprecipitation, epithelial cell, embryonic kidney cell line, PMID 17707232; affinity chromatography technology, PMID 17707232
TRAF4 physically interacts with KIF11 (physical interaction). anti tag coimmunoprecipitation, epithelial cell, large cell lung cancer cell line, PMID 16969126